Reaction: H2O + Cephalosporin C <-> Substituted beta-amino acid (SABIO-RK)

Citrobacter diversus: beta-lactamase (EC 3.5.2.6).
  - Cephalosporin C + H2O => Substituted beta-amino acid; rate law Michaelis-Menten; pH 7.2, 30 °C; kcat/Km(Cephalosporin C) 3e+05 ± 6e+04 M^-1 s^-1, Km(Cephalosporin C) 0.000126 ± 2e-05 M, concentration(Cephalosporin C) 0.0001 to 0.0003 M, kcat 41 ± 5 s^-1
  - Cephalosporin C + H2O => Substituted beta-amino acid; rate law Michaelis-Menten; pH 7.2, 30 °C; concentration(Cephalosporin C) 0.0001 to 0.0003 M, Km(Cephalosporin C) 0.000123 ± 1.3e-05 M, kcat 23 ± 9 s^-1, kcat/Km(Cephalosporin C) 1.9e+05 ± 9e+04 M^-1 s^-1
Enterobacter cloacae: beta-lactamase (EC 3.5.2.6).
  - H2O + Cephalosporin C => Substituted beta-amino acid; recombinant; pH 7, 30 °C; kcat 1562 s^-1, Km(Cephalosporin C) 0.000266 M, kcat/Km(Cephalosporin C) 5.87e+06 M^-1 s^-1
Enterobacter cloacae: beta-lactamase (EC 3.5.2.6), ampC (P05364). Source: Class C beta-lactamases operate at the diffusion limit for turnover of their preferred cephalosporin substrates (PMID 10390233).
  - Cephalosporin C + H2O => Substituted beta-amino acid; rate law Michaelis-Menten; pH 7, 20 °C; kcat 460 ± 15 s^-1, concentration(Cephalosporin C) 0.0002 to 0.0008 M, Km(Cephalosporin C) 1.4e-05 ± 3e-06 M, concentration(unknown compound) 1.5e-08 M, kcat/Km(Cephalosporin C) 3.25e+07 ± 8e+06 M^-1 s^-1
  - H2O + Cephalosporin C => Substituted beta-amino acid; rate law Michaelis-Menten; pH 7, 20 °C; kcat 790 ± 70 s^-1, concentration(unknown compound) 1.5e-08 M, kcat/Km(Cephalosporin C) 3e+07 ± 9e+06 M^-1 s^-1, concentration(Cephalosporin C) 0.0002 to 0.0008 M, Km(Cephalosporin C) 2.6e-05 ± 8e-06 M
  - Cephalosporin C + H2O => Substituted beta-amino acid; rate law Michaelis-Menten; pH 7, 20 °C; kcat 600 ± 35 s^-1, Km(Cephalosporin C) 2.9e-05 ± 7e-06 M, concentration(unknown compound) 1.5e-08 M, concentration(Cephalosporin C) 0.0002 to 0.0008 M, kcat/Km(Cephalosporin C) 2.1e+07 ± 5e+06 M^-1 s^-1
  - H2O + Cephalosporin C => Substituted beta-amino acid; rate law Michaelis-Menten; pH 7, 20 °C; concentration(Cephalosporin C) 0.0002 to 0.0008 M, kcat/Km(Cephalosporin C) 1.3e+07 ± 1e+06 M^-1 s^-1, Km(Cephalosporin C) 5e-05 ± 4e-06 M, concentration(unknown compound) 1.5e-08 M, kcat 670 ± 12 s^-1
  - H2O + Cephalosporin C => Substituted beta-amino acid; rate law Michaelis-Menten; pH 7, 20 °C; concentration(unknown compound) 1.5e-08 M, kcat/Km(Cephalosporin C) 2.6e+07 ± 7e+06 M^-1 s^-1, concentration(Cephalosporin C) 0.0002 to 0.0008 M, Km(Cephalosporin C) 1.6e-05 ± 4e-06 M, kcat 420 ± 20 s^-1
Escherichia coli: beta-lactamase (EC 3.5.2.6), ampC (P00811). Source: Catalytic mechanism of active-site serine beta-lactamases: role of the conserved hydroxy group of the Lys-Thr(Ser)-Gly triad (PMID 8042993).
  - H2O + Cephalosporin C => Substituted beta-amino acid
  - Cephalosporin C + H2O => Substituted beta-amino acid
  - H2O + Cephalosporin C => Substituted beta-amino acid; rate law Michaelis-Menten; recombinant; kcat/Km(Cephalosporin C) 7.3e+06 ± 6e+05 M^-1 s^-1, Km(Cephalosporin C) 7.4e-05 ± 5e-06 M, kcat 540 ± 20 s^-1
Escherichia coli: beta-lactamase (EC 3.5.2.6), bla (P62593). Source: Effects on substrate profile by mutational substitutions at positions 164 and 179 of the class A TEM(pUC19) beta-lactamase from Escherichia coli (PMID 10438473).
  - H2O + Cephalosporin C => Substituted beta-amino acid
  - H2O + Cephalosporin C => Substituted beta-amino acid; rate law Michaelis-Menten; recombinant; pH 7, 22 °C; kcat/Km(Cephalosporin C) 3.5e+04 ± 4000 M^-1 s^-1, kcat 33 ± 3 s^-1, concentration(Cephalosporin C) 9e-05 to 0.00024 M, Km(Cephalosporin C) 0.00095 ± 8e-05 M
Escherichia coli: beta-lactamase (EC 3.5.2.6), TEM-1 (Q6SJ61). Source: Catalytic mechanism of active-site serine beta-lactamases: role of the conserved hydroxy group of the Lys-Thr(Ser)-Gly triad (PMID 8042993).
  - Cephalosporin C + H2O => Substituted beta-amino acid; rate law Michaelis-Menten; recombinant; Km(Cephalosporin C) 0.000414 ± 1.4e-05 M, kcat 28 ± 2 s^-1, kcat/Km(Cephalosporin C) 6.7e+04 ± 5000 M^-1 s^-1
  - H2O + Cephalosporin C => Substituted beta-amino acid
Moraxella catarrhalis: beta-lactamase (EC 3.5.2.6).
  - Cephalosporin C + H2O => Substituted beta-amino acid; rate law Michaelis-Menten; pH 7, 30 °C; concentration(Cephalosporin C) 1.5e-06 to 1.5e-05 M, kcat/Km(Cephalosporin C) 1.6e+06 M^-1 s^-1, kcat 4.7 s^-1, Km(Cephalosporin C) 3e-06 M
Moraxella catarrhalis: beta-lactamase (EC 3.5.2.6), bla (Q59514). Source: Characterization of cell-bound papain-soluble beta-lactamases in BRO-1 and BRO-2 producing strains of Moraxella (Branhamella) catarrhalis and Moraxella nonliquefaciens (PMID 1396750).
  - H2O + Cephalosporin C => Substituted beta-amino acid; rate law Michaelis-Menten; pH 7, 30 °C; Km(Cephalosporin C) 3.9e-06 M, kcat/Km(Cephalosporin C) 1.3e+06 M^-1 s^-1, kcat 5 s^-1, concentration(Cephalosporin C) 1.95e-06 to 1.95e-05 M
Mycobacterium tuberculosis: beta-lactamase (EC 3.5.2.6), blaC (P9WKD3). Source: Irreversible inhibition of the Mycobacterium tuberculosis beta-lactamase by clavulanate (PMID 17915954).
  - H2O + Cephalosporin C => Substituted beta-amino acid; rate law Michaelis-Menten; recombinant; Km(Cephalosporin C) 0.000114 ± 7e-06 M, concentration(unknown compound) 1.7e-09 to 3e-07 M, kcat 17.83 ± 0.5 s^-1, kcat/Km(Cephalosporin C) 1.567e+05 ± 1e+04 M^-1 s^-1
Stenotrophomonas maltophilia: beta-lactamase (EC 3.5.2.6).
  - Cephalosporin C + H2O => Substituted beta-amino acid; rate law Michaelis-Menten; recombinant; pH 7, 25 °C; kcat 280 ± 13 s^-1, Km(Cephalosporin C) 0.00018 ± 1.8e-05 M, concentration(Cephalosporin C) 1.8e-05 to 0.0018 M, kcat/Km(Cephalosporin C) 1.6e+06 M^-1 s^-1